(Gal)1 (GlcNAc)3 (Man)4
KEGG glycan G02234

Properties
* Mass: 1438.3
* Composition: (Gal)1 (GlcNAc)3 (Man)4

Cross-references
* CCSD
* GlyTouCan: G51688VK
* JCGGDB: JCGG-STR009304
